Increased, predation leads to Reduced, survival
Key event relationship 595, AOP-Wiki
Upstream event: Increased, predation
Downstream event: Reduced, survival

Part of:
- Sodium channel inhibition leading to reduced survival (AOP 91)
- Ether-a-go-go (ERG) voltage-gated potassium channel inhibition leading to reduced survival (AOP 95)